A KEGG ortholog group

Functional classification
  KEGG Orthology (KO) > Not Included in Pathway or Brite > Unclassified: metabolism > Enzymes with EC numbers
  Enzymes > 2. Transferases > 2.4  Glycosyltransferases > 2.4.1  Hexosyltransferases > 2.4.1.207  this ortholog

Name of this ortholog: xyloglucan:xyloglucosyl transferase
KEGG ortholog K08235
EC: 2.4.1.207

Genes in model organisms
  Arabidopsis thaliana (thale cress): XTH33, XTH8, XTH28, XTH30, XTH17, EXGT-A3, XTH4, XTH10, XTH21, XTH32, XTH16, XTH3, XTH31, XTH11, XTH9, XTH1, XTH2, XTH15, XTH29, XTR6, XTH14, XTH26, XTH24, XTH18, XTH19, XTH7, XTH5, XTH20, XTH12, XTH13, XTH25, XTH6
  Oryza sativa japonica (Japanese rice): 107276157, 4328169, 4329018, 4329019, 4330402, 4331336, 4332198, 4334827, 4336903, 4336904, 4336907, 4336908, 4337104, 4340606, 4340940, 4341940, 4341941, 4341944, 4343230, 4343444, OsXRT5, 4345022, 4346975, 4347991, 4349281, 4349498, 4350662

Cross-references
  GO: 0016762

References
  Campbell P and Braam J. In vitro activities of four xyloglucan endotransglycosylases from Arabidopsis. Plant J 18:371-82 (1999) doi:10.1046/j.1365-313x.1999.00459.x
  Jan A et al. Characterization of a xyloglucan endotransglucosylase gene that is up-regulated by gibberellin in rice. Plant Physiol 136:3670-81 (2004) doi:10.1104/pp.104.052274
